# RPL regulon

Organism: Arabidopsis thaliana
Source: AGRIS AtRegNet

Repressed targets (1):
- AG (AT4G18960), K-box region and MADS-box transcription factor family protein: direct, Bao et al. 2004, PMID 15155890

Regulator gene: AT5G02030, POX (plant homeobox) family protein
